# IRF
Organism: Homo sapiens
Source: UniProt family, family

Members (9):
IRF1, IRF2, IRF3, IRF4, IRF5, IRF6, IRF7, IRF8, IRF9